L-phenylalanine biosynthesis in Saccharomyces cerevisiae (strain ATCC 204508 / S288c) (Baker's yeast)

Class: Amino-acid biosynthesis

Sub-pathway: phenylpyruvate from prephenate
Step 1 of 1: Probable prephenate dehydratase, gene PHA2 (YNL316C), UniProt P32452, EC 4.2.1.51
  prephenate + H(+) => 3-phenylpyruvate + CO2 + H2O [RHEA:21648] PMID:1532796, PMID:6060189
  Location: Cytoplasm
  Function: Catayzes the decarboxylation/dehydration of prephenate to phenylpyruvate.
  Evidence for the pathway: curator inference (PMID:1532796)

Sub-pathway: L-phenylalanine from phenylpyruvate (ArAT route)
Step 1 of 1: Aromatic/aminoadipate aminotransferase 1, gene ARO8 (YGL202W), UniProt P53090, EC 2.6.1.39, 2.6.1.57
  an aromatic L-alpha-amino acid + 2-oxoglutarate = an aromatic oxo-acid + L-glutamate [RHEA:17533] PMID:9491082
  an aromatic L-alpha-amino acid + 4-methylsulfanyl-2-oxobutanoate = an aromatic oxo-acid + L-methionine [RHEA:47800] PMID:9491082
  L-2-aminoadipate + 2-oxoglutarate = 2-oxoadipate + L-glutamate [RHEA:12601] PMID:9491082
  Cofactors: pyridoxal 5'-phosphate
  Location: Cytoplasm
  Function: General aromatic amino acid transaminase involved in several otherwise unrelated metabolic pathways. Responsible for phenylalanine and tyrosine biosynthesis. Active with glutamate, phenylalanine, tyrosine and tryptophan as amino donors and with phenylpyruvate, hydroxyphenylpyruvate, 2-oxoglutarate and pyruvate as amino acceptors. Also active with methionine, alpha-aminoadipate and leucine as amino donors when phenylpyruvate is the amino acceptor and in the reverse reactions with the corresponding oxo acids and phenylalanine as amino donor. Catalyzes the formation of methionine from 2-keto-4-methylthiobutyrate (KMTB) in the methionine salvage pathway primarily using aromatic amino acids (tyrosine, phenylalanine and tryptophan) as the amino donors. Catalyzes the formation of alpha-aminoadipate from alpha-ketoadipate in the lysine biosyntheic pathway.
  Evidence for the pathway: experimental (PMID:9491082)
